Organism: Bacillus pumilus (strain SAFR-032)

Sub-pathway: CoA from (R)-pantothenate
Step 4 of 5: Phosphopantetheine adenylyltransferase, gene coaD (BPUM_1395), UniProt A8FCW1, EC 2.7.7.3
  (R)-4'-phosphopantetheine + ATP + H(+) = 3'-dephospho-CoA + diphosphate [RHEA:19801]
  Cofactors: Mg(2+)
  Location: Cytoplasm
  Function: Reversibly transfers an adenylyl group from ATP to 4'-phosphopantetheine, yielding dephospho-CoA (dPCoA) and pyrophosphate.
  Evidence for the pathway: by sequence model

Pathway: coenzyme A biosynthesis (cofactor biosynthesis) in Bacillus pumilus (strain SAFR-032).
